Organism: Homo sapiens
Source: UniProt tissue, tissue

Members (2):
ALDH7A1, CARD11

Category: Adult peripheral blood leukocytes